B- and T-lymphocyte attenuator
KEGG ortholog K06707
Symbol: BTLA, CD272

## Functional classification
- KEGG Orthology (KO) > Brite Hierarchies > Protein families: signaling and cellular processes > CD molecules
- CD molecules > Proteins

## Genes in model organisms
- Homo sapiens (human): BTLA
- Mus musculus (house mouse): Btla
- Rattus norvegicus (rat): Btla
- Danio rerio (zebrafish): btla

## References
- Watanabe N et al. BTLA is a lymphocyte inhibitory receptor with similarities to CTLA-4 and PD-1. Nat Immunol 4:670-9 (2003) doi:10.1038/ni944
